Set: GLYCOSIDE_HYDROLASE_GENE_FAMILIES_GLYCOSIDE_HYDROLASE_FAMILY_1
Species: Arabidopsis thaliana
Database: PlantGSEA
Description: Glycoside Hydrolase Gene Families ,Glycoside Hydrolase Family 1
Collection: other

Genes (42):
ATA27, BGLU10, BGLU12, BGLU13, BGLU15, BGLU16, BGLU17, BGLU18, BGLU19, BGLU2, BGLU21, BGLU22, BGLU25, BGLU27, BGLU28, BGLU29, BGLU3, BGLU31, BGLU32, BGLU34, BGLU35, BGLU36, BGLU4, BGLU40, BGLU41,
BGLU43, BGLU44, BGLU45, BGLU46, BGLU47, BGLU5, BGLU6, BGLU7, BGLU8, BGLU9, DIN2, PEN2, PGA4, PYK10, SFR2, TGG1, TGG2
